Organism: Schizosaccharomyces pombe 972h-

Components:
1. zinc(2+) (CHEBI:29105)
2. rpb10 (DNA-directed RNA polymerases I, II, and III subunit RPABC5, UniProt O13877)
3. rpc11 (DNA-directed RNA polymerase III subunit RPC10, UniProt O13896)
4. rpc53 (DNA-directed RNA polymerase III subunit rpc4, UniProt O74857)
5. rpc37 (DNA-directed RNA polymerase III subunit rpc5, UniProt O74883)
6. rpc25 (DNA-directed RNA polymerase III subunit rpc8, UniProt O94285)
7. rpc6 (Probable DNA-directed RNA polymerase III subunit rpc6, UniProt O94553)
8. rpc40 (DNA-directed RNA polymerases I and III subunit RPAC1, UniProt O94616)
9. rpc1 (DNA-directed RNA polymerase III subunit rpc1, UniProt O94666)
10. rpb6 (DNA-directed RNA polymerases I, II, and III subunit RPABC2, UniProt P36595)
11. rpc10 (DNA-directed RNA polymerases I, II, and III subunit RPABC4, UniProt P48011)
12. rpc19 (DNA-directed RNA polymerases I and III subunit RPAC2, UniProt Q09177)
13. rpb5 (DNA-directed RNA polymerases I, II, and III subunit RPABC1, UniProt Q09191)
14. rpc2 (DNA-directed RNA polymerase III subunit RPC2, UniProt Q10233)
15. rpc31 (DNA-directed RNA polymerase III subunit rpc31, UniProt Q8WZJ8)
16. rpb8 (DNA-directed RNA polymerases I, II, and III subunit RPABC3, UniProt Q92399)
17. rpc17 (DNA-directed RNA polymerase III subunit rpc9, UniProt Q9C0Z9)
18. rpc82 (DNA-directed RNA polymerase III subunit rpc3, UniProt Q9C106)

EC: 2.7.7.6
Rhea reactions: RHEA:21248
PDB structures: 3AYH
Evidence: biological system reconstruction evidence based on inference from background scientific knowledge used in manual assertion (ECO:0005547)
References: PMID 21714024, PMID 16877568

Complex: DNA-directed RNA polymerase III complex
Complex Portal accession: CPX-8905
Also called: RNAPIII complex; Pol III alpha complex

Catalyzes the transcription of RNA from an DNA template by acting as a nucleotidyl transferase that polymerizes ribonucleotides at the 3-prime end of an RNA transcript. Responsible for the transcription of genes encoding small structured RNAs such as tRNAs, the 7 SL lncRNA, spliceosomal U6 snRNA and ribosomal 5S RNA. Pol III machinery recognizes conserved promoter elements located within the transcribed region, generally the box A and box B sequences, which contribute to the D- and T-loops in the tRNA structure. rpc6, rpc31 and rpc82 play a role in transcription initiation whereas the rpc37-rpc53 heterodimer is crucial for the correct recognition of the termination signals of class III genes. rpc11 is required for RNA cleavage. Pol III is capable of reinitiating transcription more rapidly on the same gene after the first transcription cycle without being released (facilitated reinitiation), resulting in a higher initiation efficiency; this appears to require an rpc11-dependent conformational change of Pol III. The core complex is believed to assemble in the cytoplasm before being transported to the nucleus.

Gene Ontology: RNA polymerase III complex (GO:0005666); RNA polymerase III cis-regulatory region sequence-specific DNA binding (GO:0000992); DNA-directed 5'-3' RNA polymerase activity (GO:0003899); nucleus (GO:0005634); transcription initiation at RNA polymerase III promoter (GO:0006384); termination of RNA polymerase III transcription (GO:0006386)